Drug: Ancriviroc (USAN/INN)
KEGG drug D03210

Properties
- Formula: C28H37BrN4O3
- Exact mass: 556.2049
- Mol weight: 557.52

Efficacy
- Antiviral, CCR5 antagonist

Targets
- CCR5 (CD195)

Pathways of the targets
- Viral life cycle - HIV-1 (hsa03250)
- Cytokine-cytokine receptor interaction (hsa04060)
- Viral protein interaction with cytokine and cytokine receptor (hsa04061)
- Chemokine signaling pathway (hsa04062)
- Endocytosis (hsa04144)

Classification
- Target-based classification of drugs > Signaling molecules and receptors > Cytokine receptors > Chemokine receptors > CCR5 (CD195)
- Antimicrobials > Antivirals > Entry, fusion or uncoating inhibitor > CCR5 antagonist

Comment
- Treatment of autoimmune conditions

Cross-references
- CAS: 370893-06-4
- PubChem: 17397364
- ChEBI: 177442
- J-GLOBAL: J1.655.006J
